3-methoxytyramine + S-adenosyl-L-methionine = N-methyl-3-methoxytyramine + S-adenosyl-L-homocysteine + H(+)
Rhea reaction RHEA:81003

Left side:
- 3-methoxytyramine [3-methoxytyraminium]: CHEBI:192089; formula C9H14NO2, charge 1; SMILES COc1cc(CC[NH3+])ccc1O
- S-adenosyl-L-methionine [S-adenosyl-L-methionine zwitterion]: CHEBI:59789; formula C15H23N6O5S, charge 1; SMILES C[S+](CC[C@H]([NH3+])C(=O)[O-])C[C@H]1O[C@@H](n2cnc3c(N)ncnc32)[C@H](O)[C@@H]1O
Right side:
- N-methyl-3-methoxytyramine [N-methyl-3-methoxytyraminium]: CHEBI:231773; formula C10H16NO2, charge 1; SMILES C[NH2+]CCc1ccc(O)c(OC)c1
- S-adenosyl-L-homocysteine [S-adenosyl-L-homocysteine zwitterion]: CHEBI:57856; formula C14H20N6O5S, charge 0; SMILES Nc1ncnc2c1ncn2[C@@H]1O[C@H](CSCC[C@H]([NH3+])C(=O)[O-])[C@@H](O)[C@H]1O
- H(+) [hydron]: CHEBI:15378; formula H, charge 1; SMILES [H+]
Reaction SMILES (left to right): COC1=CC(CC[NH3+])=CC=C1O.C[S+](CC[C@H]([NH3+])C(=O)[O-])C[C@H]1O[C@@H](N2C=NC3=C2N=CN=C3N)[C@H](O)[C@@H]1O>>C[NH2+]CCC1=CC=C(O)C(OC)=C1.NC1=NC=NC2=C1N=CN2[C@@H]1O[C@H](CSCC[C@H]([NH3+])C(=O)[O-])[C@@H](O)[C@H]1O.[H+]
Status: approved, chemically balanced.

Enzymes curated in Swiss-Prot (2 proteins, 1 organisms):
- Lophophora williamsii (Peyote) (Echinocactus williamsii): NMT, N-methyltransferase (A0AA51VIL5; physiological direction left-to-right; experimental; PMID:37675639); NMT1, Tyramine N-methyltransferase 1 (A0AA51VIL7; physiological direction left-to-right; experimental; PMID:37675639, PMID:38835170)

Literature: PMID:38835170
